4-(5-benzo(1,3)dioxol-5-yl-4-pyridin-2-yl-1H-imidazol-2-yl)benzamide (part 104 of 119)
Homo sapiens, Comparative Toxicogenomics Database, MeSH C459179

- [NOG protein co-treated with trichostatin A co-treated with dorsomorphin co-treated with 4-(5-benzo(1,3)dioxol-5-yl-4-pyridin-2-yl-1H-imidazol-2-yl)benzamide] results in increased expression of SNX24 mRNA (PMID 27188386)
- [NOG protein co-treated with trichostatin A co-treated with dorsomorphin co-treated with 4-(5-benzo(1,3)dioxol-5-yl-4-pyridin-2-yl-1H-imidazol-2-yl)benzamide] results in increased expression of SORCS1 mRNA (PMID 27188386)
- [NOG protein co-treated with trichostatin A co-treated with dorsomorphin co-treated with 4-(5-benzo(1,3)dioxol-5-yl-4-pyridin-2-yl-1H-imidazol-2-yl)benzamide] results in increased expression of SOX10 mRNA (PMID 27188386)
- [NOG protein co-treated with trichostatin A co-treated with dorsomorphin co-treated with 4-(5-benzo(1,3)dioxol-5-yl-4-pyridin-2-yl-1H-imidazol-2-yl)benzamide] results in increased expression of SOX8 mRNA (PMID 27188386)
- [NOG protein co-treated with trichostatin A co-treated with dorsomorphin co-treated with 4-(5-benzo(1,3)dioxol-5-yl-4-pyridin-2-yl-1H-imidazol-2-yl)benzamide] results in increased expression of SOX9 mRNA (PMID 27188386)
- [NOG protein co-treated with trichostatin A co-treated with dorsomorphin co-treated with 4-(5-benzo(1,3)dioxol-5-yl-4-pyridin-2-yl-1H-imidazol-2-yl)benzamide] results in increased expression of SP140L mRNA (PMID 27188386)
- [NOG protein co-treated with trichostatin A co-treated with dorsomorphin co-treated with 4-(5-benzo(1,3)dioxol-5-yl-4-pyridin-2-yl-1H-imidazol-2-yl)benzamide] results in increased expression of SP3 mRNA (PMID 27188386)
- [NOG protein co-treated with trichostatin A co-treated with dorsomorphin co-treated with 4-(5-benzo(1,3)dioxol-5-yl-4-pyridin-2-yl-1H-imidazol-2-yl)benzamide] results in increased expression of SP5 mRNA (PMID 27188386)
- [NOG protein co-treated with trichostatin A co-treated with dorsomorphin co-treated with 4-(5-benzo(1,3)dioxol-5-yl-4-pyridin-2-yl-1H-imidazol-2-yl)benzamide] results in increased expression of SPHK1 mRNA (PMID 27188386)
- [NOG protein co-treated with trichostatin A co-treated with dorsomorphin co-treated with 4-(5-benzo(1,3)dioxol-5-yl-4-pyridin-2-yl-1H-imidazol-2-yl)benzamide] results in increased expression of SPIN4 mRNA (PMID 27188386)
- [NOG protein co-treated with trichostatin A co-treated with dorsomorphin co-treated with 4-(5-benzo(1,3)dioxol-5-yl-4-pyridin-2-yl-1H-imidazol-2-yl)benzamide] results in increased expression of SPP1 mRNA (PMID 27188386)
- [NOG protein co-treated with trichostatin A co-treated with dorsomorphin co-treated with 4-(5-benzo(1,3)dioxol-5-yl-4-pyridin-2-yl-1H-imidazol-2-yl)benzamide] results in increased expression of SPSB4 mRNA (PMID 27188386)
- [NOG protein co-treated with trichostatin A co-treated with dorsomorphin co-treated with 4-(5-benzo(1,3)dioxol-5-yl-4-pyridin-2-yl-1H-imidazol-2-yl)benzamide] results in increased expression of SRGAP1 mRNA (PMID 27188386)
- [NOG protein co-treated with trichostatin A co-treated with dorsomorphin co-treated with 4-(5-benzo(1,3)dioxol-5-yl-4-pyridin-2-yl-1H-imidazol-2-yl)benzamide] results in increased expression of SRPX mRNA (PMID 27188386)
- [NOG protein co-treated with trichostatin A co-treated with dorsomorphin co-treated with 4-(5-benzo(1,3)dioxol-5-yl-4-pyridin-2-yl-1H-imidazol-2-yl)benzamide] results in increased expression of SRRM4 mRNA (PMID 27188386)
- [NOG protein co-treated with trichostatin A co-treated with dorsomorphin co-treated with 4-(5-benzo(1,3)dioxol-5-yl-4-pyridin-2-yl-1H-imidazol-2-yl)benzamide] results in increased expression of SSUH2 mRNA (PMID 27188386)
- [NOG protein co-treated with trichostatin A co-treated with dorsomorphin co-treated with 4-(5-benzo(1,3)dioxol-5-yl-4-pyridin-2-yl-1H-imidazol-2-yl)benzamide] results in increased expression of ST14 mRNA (PMID 27188386)
- [NOG protein co-treated with trichostatin A co-treated with dorsomorphin co-treated with 4-(5-benzo(1,3)dioxol-5-yl-4-pyridin-2-yl-1H-imidazol-2-yl)benzamide] results in increased expression of ST3GAL6 mRNA (PMID 27188386)
- [NOG protein co-treated with trichostatin A co-treated with dorsomorphin co-treated with 4-(5-benzo(1,3)dioxol-5-yl-4-pyridin-2-yl-1H-imidazol-2-yl)benzamide] results in increased expression of STAT6 mRNA (PMID 27188386)
- [NOG protein co-treated with trichostatin A co-treated with dorsomorphin co-treated with 4-(5-benzo(1,3)dioxol-5-yl-4-pyridin-2-yl-1H-imidazol-2-yl)benzamide] results in increased expression of STAU2 mRNA (PMID 27188386)
- [NOG protein co-treated with trichostatin A co-treated with dorsomorphin co-treated with 4-(5-benzo(1,3)dioxol-5-yl-4-pyridin-2-yl-1H-imidazol-2-yl)benzamide] results in increased expression of STC1 mRNA (PMID 27188386)
- [NOG protein co-treated with trichostatin A co-treated with dorsomorphin co-treated with 4-(5-benzo(1,3)dioxol-5-yl-4-pyridin-2-yl-1H-imidazol-2-yl)benzamide] results in increased expression of STEAP1 mRNA (PMID 27188386)
- [NOG protein co-treated with trichostatin A co-treated with dorsomorphin co-treated with 4-(5-benzo(1,3)dioxol-5-yl-4-pyridin-2-yl-1H-imidazol-2-yl)benzamide] results in increased expression of STMN2 mRNA (PMID 27188386)
- [NOG protein co-treated with trichostatin A co-treated with dorsomorphin co-treated with 4-(5-benzo(1,3)dioxol-5-yl-4-pyridin-2-yl-1H-imidazol-2-yl)benzamide] results in increased expression of STRA6 mRNA (PMID 27188386)
- [NOG protein co-treated with trichostatin A co-treated with dorsomorphin co-treated with 4-(5-benzo(1,3)dioxol-5-yl-4-pyridin-2-yl-1H-imidazol-2-yl)benzamide] results in increased expression of STT3B mRNA (PMID 27188386)
- [NOG protein co-treated with trichostatin A co-treated with dorsomorphin co-treated with 4-(5-benzo(1,3)dioxol-5-yl-4-pyridin-2-yl-1H-imidazol-2-yl)benzamide] results in increased expression of STXBP5 mRNA (PMID 27188386)
- [NOG protein co-treated with trichostatin A co-treated with dorsomorphin co-treated with 4-(5-benzo(1,3)dioxol-5-yl-4-pyridin-2-yl-1H-imidazol-2-yl)benzamide] results in increased expression of SULT1C2 mRNA (PMID 27188386)
- [NOG protein co-treated with trichostatin A co-treated with dorsomorphin co-treated with 4-(5-benzo(1,3)dioxol-5-yl-4-pyridin-2-yl-1H-imidazol-2-yl)benzamide] results in increased expression of SV2C mRNA (PMID 27188386)
- [NOG protein co-treated with trichostatin A co-treated with dorsomorphin co-treated with 4-(5-benzo(1,3)dioxol-5-yl-4-pyridin-2-yl-1H-imidazol-2-yl)benzamide] results in increased expression of SYBU mRNA (PMID 27188386)
- [NOG protein co-treated with trichostatin A co-treated with dorsomorphin co-treated with 4-(5-benzo(1,3)dioxol-5-yl-4-pyridin-2-yl-1H-imidazol-2-yl)benzamide] results in increased expression of SYNCRIP mRNA (PMID 27188386)
- [NOG protein co-treated with trichostatin A co-treated with dorsomorphin co-treated with 4-(5-benzo(1,3)dioxol-5-yl-4-pyridin-2-yl-1H-imidazol-2-yl)benzamide] results in increased expression of SYNE1 mRNA (PMID 27188386)
- [NOG protein co-treated with trichostatin A co-treated with dorsomorphin co-treated with 4-(5-benzo(1,3)dioxol-5-yl-4-pyridin-2-yl-1H-imidazol-2-yl)benzamide] results in increased expression of SYTL4 mRNA (PMID 27188386)
- [NOG protein co-treated with trichostatin A co-treated with dorsomorphin co-treated with 4-(5-benzo(1,3)dioxol-5-yl-4-pyridin-2-yl-1H-imidazol-2-yl)benzamide] results in increased expression of TAC1 mRNA (PMID 27188386)
- [NOG protein co-treated with trichostatin A co-treated with dorsomorphin co-treated with 4-(5-benzo(1,3)dioxol-5-yl-4-pyridin-2-yl-1H-imidazol-2-yl)benzamide] results in increased expression of TACC1 mRNA (PMID 27188386)
- [NOG protein co-treated with trichostatin A co-treated with dorsomorphin co-treated with 4-(5-benzo(1,3)dioxol-5-yl-4-pyridin-2-yl-1H-imidazol-2-yl)benzamide] results in increased expression of TACSTD2 mRNA (PMID 27188386)
- [NOG protein co-treated with trichostatin A co-treated with dorsomorphin co-treated with 4-(5-benzo(1,3)dioxol-5-yl-4-pyridin-2-yl-1H-imidazol-2-yl)benzamide] results in increased expression of TAF1D mRNA (PMID 27188386)
- [NOG protein co-treated with trichostatin A co-treated with dorsomorphin co-treated with 4-(5-benzo(1,3)dioxol-5-yl-4-pyridin-2-yl-1H-imidazol-2-yl)benzamide] results in increased expression of TAGLN2 mRNA (PMID 27188386)
- [NOG protein co-treated with trichostatin A co-treated with dorsomorphin co-treated with 4-(5-benzo(1,3)dioxol-5-yl-4-pyridin-2-yl-1H-imidazol-2-yl)benzamide] results in increased expression of TAGLN mRNA (PMID 27188386)
- [NOG protein co-treated with trichostatin A co-treated with dorsomorphin co-treated with 4-(5-benzo(1,3)dioxol-5-yl-4-pyridin-2-yl-1H-imidazol-2-yl)benzamide] results in increased expression of TANC2 mRNA (PMID 27188386)
- [NOG protein co-treated with trichostatin A co-treated with dorsomorphin co-treated with 4-(5-benzo(1,3)dioxol-5-yl-4-pyridin-2-yl-1H-imidazol-2-yl)benzamide] results in increased expression of TARS1 mRNA (PMID 27188386)
- [NOG protein co-treated with trichostatin A co-treated with dorsomorphin co-treated with 4-(5-benzo(1,3)dioxol-5-yl-4-pyridin-2-yl-1H-imidazol-2-yl)benzamide] results in increased expression of TASOR2 mRNA (PMID 27188386)
- [NOG protein co-treated with trichostatin A co-treated with dorsomorphin co-treated with 4-(5-benzo(1,3)dioxol-5-yl-4-pyridin-2-yl-1H-imidazol-2-yl)benzamide] results in increased expression of TAX1BP3 mRNA (PMID 27188386)
- [NOG protein co-treated with trichostatin A co-treated with dorsomorphin co-treated with 4-(5-benzo(1,3)dioxol-5-yl-4-pyridin-2-yl-1H-imidazol-2-yl)benzamide] results in increased expression of TBX2 mRNA (PMID 27188386)
- [NOG protein co-treated with trichostatin A co-treated with dorsomorphin co-treated with 4-(5-benzo(1,3)dioxol-5-yl-4-pyridin-2-yl-1H-imidazol-2-yl)benzamide] results in increased expression of TCAF1 mRNA (PMID 27188386)
- [NOG protein co-treated with trichostatin A co-treated with dorsomorphin co-treated with 4-(5-benzo(1,3)dioxol-5-yl-4-pyridin-2-yl-1H-imidazol-2-yl)benzamide] results in increased expression of TCERG1L mRNA (PMID 27188386)
- [NOG protein co-treated with trichostatin A co-treated with dorsomorphin co-treated with 4-(5-benzo(1,3)dioxol-5-yl-4-pyridin-2-yl-1H-imidazol-2-yl)benzamide] results in increased expression of TDRP mRNA (PMID 27188386)
- [NOG protein co-treated with trichostatin A co-treated with dorsomorphin co-treated with 4-(5-benzo(1,3)dioxol-5-yl-4-pyridin-2-yl-1H-imidazol-2-yl)benzamide] results in increased expression of TENM2 mRNA (PMID 27188386)
- [NOG protein co-treated with trichostatin A co-treated with dorsomorphin co-treated with 4-(5-benzo(1,3)dioxol-5-yl-4-pyridin-2-yl-1H-imidazol-2-yl)benzamide] results in increased expression of TENM4 mRNA (PMID 27188386)
- [NOG protein co-treated with trichostatin A co-treated with dorsomorphin co-treated with 4-(5-benzo(1,3)dioxol-5-yl-4-pyridin-2-yl-1H-imidazol-2-yl)benzamide] results in increased expression of TENT2 mRNA (PMID 27188386)
- [NOG protein co-treated with trichostatin A co-treated with dorsomorphin co-treated with 4-(5-benzo(1,3)dioxol-5-yl-4-pyridin-2-yl-1H-imidazol-2-yl)benzamide] results in increased expression of TENT5B mRNA (PMID 27188386)
- [NOG protein co-treated with trichostatin A co-treated with dorsomorphin co-treated with 4-(5-benzo(1,3)dioxol-5-yl-4-pyridin-2-yl-1H-imidazol-2-yl)benzamide] results in increased expression of TENT5C mRNA (PMID 27188386)
- [NOG protein co-treated with trichostatin A co-treated with dorsomorphin co-treated with 4-(5-benzo(1,3)dioxol-5-yl-4-pyridin-2-yl-1H-imidazol-2-yl)benzamide] results in increased expression of TES mRNA (PMID 27188386)
- [NOG protein co-treated with trichostatin A co-treated with dorsomorphin co-treated with 4-(5-benzo(1,3)dioxol-5-yl-4-pyridin-2-yl-1H-imidazol-2-yl)benzamide] results in increased expression of TFAP2A mRNA (PMID 27188386)
- [NOG protein co-treated with trichostatin A co-treated with dorsomorphin co-treated with 4-(5-benzo(1,3)dioxol-5-yl-4-pyridin-2-yl-1H-imidazol-2-yl)benzamide] results in increased expression of TFAP2B mRNA (PMID 27188386)
- [NOG protein co-treated with trichostatin A co-treated with dorsomorphin co-treated with 4-(5-benzo(1,3)dioxol-5-yl-4-pyridin-2-yl-1H-imidazol-2-yl)benzamide] results in increased expression of TFAP2C mRNA (PMID 27188386)
- [NOG protein co-treated with trichostatin A co-treated with dorsomorphin co-treated with 4-(5-benzo(1,3)dioxol-5-yl-4-pyridin-2-yl-1H-imidazol-2-yl)benzamide] results in increased expression of TFPI mRNA (PMID 27188386)
- [NOG protein co-treated with trichostatin A co-treated with dorsomorphin co-treated with 4-(5-benzo(1,3)dioxol-5-yl-4-pyridin-2-yl-1H-imidazol-2-yl)benzamide] results in increased expression of THBS1 mRNA (PMID 27188386)
- [NOG protein co-treated with trichostatin A co-treated with dorsomorphin co-treated with 4-(5-benzo(1,3)dioxol-5-yl-4-pyridin-2-yl-1H-imidazol-2-yl)benzamide] results in increased expression of THRB mRNA (PMID 27188386)
- [NOG protein co-treated with trichostatin A co-treated with dorsomorphin co-treated with 4-(5-benzo(1,3)dioxol-5-yl-4-pyridin-2-yl-1H-imidazol-2-yl)benzamide] results in increased expression of TIFA mRNA (PMID 27188386)
- [NOG protein co-treated with trichostatin A co-treated with dorsomorphin co-treated with 4-(5-benzo(1,3)dioxol-5-yl-4-pyridin-2-yl-1H-imidazol-2-yl)benzamide] results in increased expression of TKTL1 mRNA (PMID 27188386)
- [NOG protein co-treated with trichostatin A co-treated with dorsomorphin co-treated with 4-(5-benzo(1,3)dioxol-5-yl-4-pyridin-2-yl-1H-imidazol-2-yl)benzamide] results in increased expression of TMC6 mRNA (PMID 27188386)
- [NOG protein co-treated with trichostatin A co-treated with dorsomorphin co-treated with 4-(5-benzo(1,3)dioxol-5-yl-4-pyridin-2-yl-1H-imidazol-2-yl)benzamide] results in increased expression of TMEM144 mRNA (PMID 27188386)
- [NOG protein co-treated with trichostatin A co-treated with dorsomorphin co-treated with 4-(5-benzo(1,3)dioxol-5-yl-4-pyridin-2-yl-1H-imidazol-2-yl)benzamide] results in increased expression of TMEM154 mRNA (PMID 27188386)
- [NOG protein co-treated with trichostatin A co-treated with dorsomorphin co-treated with 4-(5-benzo(1,3)dioxol-5-yl-4-pyridin-2-yl-1H-imidazol-2-yl)benzamide] results in increased expression of TMEM30B mRNA (PMID 27188386)
- [NOG protein co-treated with trichostatin A co-treated with dorsomorphin co-treated with 4-(5-benzo(1,3)dioxol-5-yl-4-pyridin-2-yl-1H-imidazol-2-yl)benzamide] results in increased expression of TMEM64 mRNA (PMID 27188386)
- [NOG protein co-treated with trichostatin A co-treated with dorsomorphin co-treated with 4-(5-benzo(1,3)dioxol-5-yl-4-pyridin-2-yl-1H-imidazol-2-yl)benzamide] results in increased expression of TMOD2 mRNA (PMID 27188386)
- [NOG protein co-treated with trichostatin A co-treated with dorsomorphin co-treated with 4-(5-benzo(1,3)dioxol-5-yl-4-pyridin-2-yl-1H-imidazol-2-yl)benzamide] results in increased expression of TNC mRNA (PMID 27188386)
- [NOG protein co-treated with trichostatin A co-treated with dorsomorphin co-treated with 4-(5-benzo(1,3)dioxol-5-yl-4-pyridin-2-yl-1H-imidazol-2-yl)benzamide] results in increased expression of TNFRSF11B mRNA (PMID 27188386)
- [NOG protein co-treated with trichostatin A co-treated with dorsomorphin co-treated with 4-(5-benzo(1,3)dioxol-5-yl-4-pyridin-2-yl-1H-imidazol-2-yl)benzamide] results in increased expression of TNFRSF12A mRNA (PMID 27188386)
- [NOG protein co-treated with trichostatin A co-treated with dorsomorphin co-treated with 4-(5-benzo(1,3)dioxol-5-yl-4-pyridin-2-yl-1H-imidazol-2-yl)benzamide] results in increased expression of TNFRSF21 mRNA (PMID 27188386)
- [NOG protein co-treated with trichostatin A co-treated with dorsomorphin co-treated with 4-(5-benzo(1,3)dioxol-5-yl-4-pyridin-2-yl-1H-imidazol-2-yl)benzamide] results in increased expression of TNIK mRNA (PMID 27188386)
- [NOG protein co-treated with trichostatin A co-treated with dorsomorphin co-treated with 4-(5-benzo(1,3)dioxol-5-yl-4-pyridin-2-yl-1H-imidazol-2-yl)benzamide] results in increased expression of TOX mRNA (PMID 27188386)
- [NOG protein co-treated with trichostatin A co-treated with dorsomorphin co-treated with 4-(5-benzo(1,3)dioxol-5-yl-4-pyridin-2-yl-1H-imidazol-2-yl)benzamide] results in increased expression of TPD52L1 mRNA (PMID 27188386)
- [NOG protein co-treated with trichostatin A co-treated with dorsomorphin co-treated with 4-(5-benzo(1,3)dioxol-5-yl-4-pyridin-2-yl-1H-imidazol-2-yl)benzamide] results in increased expression of TRAPPC10 mRNA (PMID 27188386)
- [NOG protein co-treated with trichostatin A co-treated with dorsomorphin co-treated with 4-(5-benzo(1,3)dioxol-5-yl-4-pyridin-2-yl-1H-imidazol-2-yl)benzamide] results in increased expression of TRIL mRNA (PMID 27188386)
- [NOG protein co-treated with trichostatin A co-treated with dorsomorphin co-treated with 4-(5-benzo(1,3)dioxol-5-yl-4-pyridin-2-yl-1H-imidazol-2-yl)benzamide] results in increased expression of TRIM14 mRNA (PMID 27188386)
- [NOG protein co-treated with trichostatin A co-treated with dorsomorphin co-treated with 4-(5-benzo(1,3)dioxol-5-yl-4-pyridin-2-yl-1H-imidazol-2-yl)benzamide] results in increased expression of TRIM25 mRNA (PMID 27188386)
- [NOG protein co-treated with trichostatin A co-treated with dorsomorphin co-treated with 4-(5-benzo(1,3)dioxol-5-yl-4-pyridin-2-yl-1H-imidazol-2-yl)benzamide] results in increased expression of TRIM38 mRNA (PMID 27188386)
- [NOG protein co-treated with trichostatin A co-treated with dorsomorphin co-treated with 4-(5-benzo(1,3)dioxol-5-yl-4-pyridin-2-yl-1H-imidazol-2-yl)benzamide] results in increased expression of TRIM6 mRNA (PMID 27188386)
- [NOG protein co-treated with trichostatin A co-treated with dorsomorphin co-treated with 4-(5-benzo(1,3)dioxol-5-yl-4-pyridin-2-yl-1H-imidazol-2-yl)benzamide] results in increased expression of TRIM9 mRNA (PMID 27188386)
- [NOG protein co-treated with trichostatin A co-treated with dorsomorphin co-treated with 4-(5-benzo(1,3)dioxol-5-yl-4-pyridin-2-yl-1H-imidazol-2-yl)benzamide] results in increased expression of TRMT9B mRNA (PMID 27188386)
- [NOG protein co-treated with trichostatin A co-treated with dorsomorphin co-treated with 4-(5-benzo(1,3)dioxol-5-yl-4-pyridin-2-yl-1H-imidazol-2-yl)benzamide] results in increased expression of TRNP1 mRNA (PMID 27188386)
- [NOG protein co-treated with trichostatin A co-treated with dorsomorphin co-treated with 4-(5-benzo(1,3)dioxol-5-yl-4-pyridin-2-yl-1H-imidazol-2-yl)benzamide] results in increased expression of TRPS1 mRNA (PMID 27188386)
- [NOG protein co-treated with trichostatin A co-treated with dorsomorphin co-treated with 4-(5-benzo(1,3)dioxol-5-yl-4-pyridin-2-yl-1H-imidazol-2-yl)benzamide] results in increased expression of TSC22D2 mRNA (PMID 27188386)
- [NOG protein co-treated with trichostatin A co-treated with dorsomorphin co-treated with 4-(5-benzo(1,3)dioxol-5-yl-4-pyridin-2-yl-1H-imidazol-2-yl)benzamide] results in increased expression of TSPO mRNA (PMID 27188386)
- [NOG protein co-treated with trichostatin A co-treated with dorsomorphin co-treated with 4-(5-benzo(1,3)dioxol-5-yl-4-pyridin-2-yl-1H-imidazol-2-yl)benzamide] results in increased expression of TTC3 mRNA (PMID 27188386)
- [NOG protein co-treated with trichostatin A co-treated with dorsomorphin co-treated with 4-(5-benzo(1,3)dioxol-5-yl-4-pyridin-2-yl-1H-imidazol-2-yl)benzamide] results in increased expression of TWIST1 mRNA (PMID 27188386)
- [NOG protein co-treated with trichostatin A co-treated with dorsomorphin co-treated with 4-(5-benzo(1,3)dioxol-5-yl-4-pyridin-2-yl-1H-imidazol-2-yl)benzamide] results in increased expression of UBE2B mRNA (PMID 27188386)
- [NOG protein co-treated with trichostatin A co-treated with dorsomorphin co-treated with 4-(5-benzo(1,3)dioxol-5-yl-4-pyridin-2-yl-1H-imidazol-2-yl)benzamide] results in increased expression of UBE2D3 mRNA (PMID 27188386)
- [NOG protein co-treated with trichostatin A co-treated with dorsomorphin co-treated with 4-(5-benzo(1,3)dioxol-5-yl-4-pyridin-2-yl-1H-imidazol-2-yl)benzamide] results in increased expression of UBL3 mRNA (PMID 27188386)
- [NOG protein co-treated with trichostatin A co-treated with dorsomorphin co-treated with 4-(5-benzo(1,3)dioxol-5-yl-4-pyridin-2-yl-1H-imidazol-2-yl)benzamide] results in increased expression of UCHL3 mRNA (PMID 27188386)
- [NOG protein co-treated with trichostatin A co-treated with dorsomorphin co-treated with 4-(5-benzo(1,3)dioxol-5-yl-4-pyridin-2-yl-1H-imidazol-2-yl)benzamide] results in increased expression of UGGT2 mRNA (PMID 27188386)
- [NOG protein co-treated with trichostatin A co-treated with dorsomorphin co-treated with 4-(5-benzo(1,3)dioxol-5-yl-4-pyridin-2-yl-1H-imidazol-2-yl)benzamide] results in increased expression of UGT8 mRNA (PMID 27188386)
- [NOG protein co-treated with trichostatin A co-treated with dorsomorphin co-treated with 4-(5-benzo(1,3)dioxol-5-yl-4-pyridin-2-yl-1H-imidazol-2-yl)benzamide] results in increased expression of UNC5C mRNA (PMID 27188386)
- [NOG protein co-treated with trichostatin A co-treated with dorsomorphin co-treated with 4-(5-benzo(1,3)dioxol-5-yl-4-pyridin-2-yl-1H-imidazol-2-yl)benzamide] results in increased expression of USP25 mRNA (PMID 27188386)
- [NOG protein co-treated with trichostatin A co-treated with dorsomorphin co-treated with 4-(5-benzo(1,3)dioxol-5-yl-4-pyridin-2-yl-1H-imidazol-2-yl)benzamide] results in increased expression of USP28 mRNA (PMID 27188386)
- [NOG protein co-treated with trichostatin A co-treated with dorsomorphin co-treated with 4-(5-benzo(1,3)dioxol-5-yl-4-pyridin-2-yl-1H-imidazol-2-yl)benzamide] results in increased expression of UTRN mRNA (PMID 27188386)
- [NOG protein co-treated with trichostatin A co-treated with dorsomorphin co-treated with 4-(5-benzo(1,3)dioxol-5-yl-4-pyridin-2-yl-1H-imidazol-2-yl)benzamide] results in increased expression of VAMP8 mRNA (PMID 27188386)
- [NOG protein co-treated with trichostatin A co-treated with dorsomorphin co-treated with 4-(5-benzo(1,3)dioxol-5-yl-4-pyridin-2-yl-1H-imidazol-2-yl)benzamide] results in increased expression of VASH2 mRNA (PMID 27188386)
- [NOG protein co-treated with trichostatin A co-treated with dorsomorphin co-treated with 4-(5-benzo(1,3)dioxol-5-yl-4-pyridin-2-yl-1H-imidazol-2-yl)benzamide] results in increased expression of VCAN mRNA (PMID 27188386)
- [NOG protein co-treated with trichostatin A co-treated with dorsomorphin co-treated with 4-(5-benzo(1,3)dioxol-5-yl-4-pyridin-2-yl-1H-imidazol-2-yl)benzamide] results in increased expression of VDAC1 mRNA (PMID 27188386)
- [NOG protein co-treated with trichostatin A co-treated with dorsomorphin co-treated with 4-(5-benzo(1,3)dioxol-5-yl-4-pyridin-2-yl-1H-imidazol-2-yl)benzamide] results in increased expression of VGLL1 mRNA (PMID 27188386)
- [NOG protein co-treated with trichostatin A co-treated with dorsomorphin co-treated with 4-(5-benzo(1,3)dioxol-5-yl-4-pyridin-2-yl-1H-imidazol-2-yl)benzamide] results in increased expression of VGLL3 mRNA (PMID 27188386)
- [NOG protein co-treated with trichostatin A co-treated with dorsomorphin co-treated with 4-(5-benzo(1,3)dioxol-5-yl-4-pyridin-2-yl-1H-imidazol-2-yl)benzamide] results in increased expression of VHRT mRNA (PMID 27188386)
- [NOG protein co-treated with trichostatin A co-treated with dorsomorphin co-treated with 4-(5-benzo(1,3)dioxol-5-yl-4-pyridin-2-yl-1H-imidazol-2-yl)benzamide] results in increased expression of WFDC2 mRNA (PMID 27188386)
- [NOG protein co-treated with trichostatin A co-treated with dorsomorphin co-treated with 4-(5-benzo(1,3)dioxol-5-yl-4-pyridin-2-yl-1H-imidazol-2-yl)benzamide] results in increased expression of WNT4 mRNA (PMID 27188386)
- [NOG protein co-treated with trichostatin A co-treated with dorsomorphin co-treated with 4-(5-benzo(1,3)dioxol-5-yl-4-pyridin-2-yl-1H-imidazol-2-yl)benzamide] results in increased expression of WNT5A mRNA (PMID 27188386)
- [NOG protein co-treated with trichostatin A co-treated with dorsomorphin co-treated with 4-(5-benzo(1,3)dioxol-5-yl-4-pyridin-2-yl-1H-imidazol-2-yl)benzamide] results in increased expression of WWC1 mRNA (PMID 27188386)
- [NOG protein co-treated with trichostatin A co-treated with dorsomorphin co-treated with 4-(5-benzo(1,3)dioxol-5-yl-4-pyridin-2-yl-1H-imidazol-2-yl)benzamide] results in increased expression of WWTR1 mRNA (PMID 27188386)
- [NOG protein co-treated with trichostatin A co-treated with dorsomorphin co-treated with 4-(5-benzo(1,3)dioxol-5-yl-4-pyridin-2-yl-1H-imidazol-2-yl)benzamide] results in increased expression of YAP1 mRNA (PMID 27188386)
- [NOG protein co-treated with trichostatin A co-treated with dorsomorphin co-treated with 4-(5-benzo(1,3)dioxol-5-yl-4-pyridin-2-yl-1H-imidazol-2-yl)benzamide] results in increased expression of ZC3HAV1L mRNA (PMID 27188386)
- [NOG protein co-treated with trichostatin A co-treated with dorsomorphin co-treated with 4-(5-benzo(1,3)dioxol-5-yl-4-pyridin-2-yl-1H-imidazol-2-yl)benzamide] results in increased expression of ZC3HAV1 mRNA (PMID 27188386)
- [NOG protein co-treated with trichostatin A co-treated with dorsomorphin co-treated with 4-(5-benzo(1,3)dioxol-5-yl-4-pyridin-2-yl-1H-imidazol-2-yl)benzamide] results in increased expression of ZCCHC17 mRNA (PMID 27188386)
- [NOG protein co-treated with trichostatin A co-treated with dorsomorphin co-treated with 4-(5-benzo(1,3)dioxol-5-yl-4-pyridin-2-yl-1H-imidazol-2-yl)benzamide] results in increased expression of ZCCHC24 mRNA (PMID 27188386)
- [NOG protein co-treated with trichostatin A co-treated with dorsomorphin co-treated with 4-(5-benzo(1,3)dioxol-5-yl-4-pyridin-2-yl-1H-imidazol-2-yl)benzamide] results in increased expression of ZCCHC7 mRNA (PMID 27188386)
- [NOG protein co-treated with trichostatin A co-treated with dorsomorphin co-treated with 4-(5-benzo(1,3)dioxol-5-yl-4-pyridin-2-yl-1H-imidazol-2-yl)benzamide] results in increased expression of ZFAS1 mRNA (PMID 27188386)
- [NOG protein co-treated with trichostatin A co-treated with dorsomorphin co-treated with 4-(5-benzo(1,3)dioxol-5-yl-4-pyridin-2-yl-1H-imidazol-2-yl)benzamide] results in increased expression of ZFHX3 mRNA (PMID 27188386)
- [NOG protein co-treated with trichostatin A co-treated with dorsomorphin co-treated with 4-(5-benzo(1,3)dioxol-5-yl-4-pyridin-2-yl-1H-imidazol-2-yl)benzamide] results in increased expression of ZFP36L2 mRNA (PMID 27188386)
- [NOG protein co-treated with trichostatin A co-treated with dorsomorphin co-treated with 4-(5-benzo(1,3)dioxol-5-yl-4-pyridin-2-yl-1H-imidazol-2-yl)benzamide] results in increased expression of ZFP42 mRNA (PMID 27188386)
- [NOG protein co-treated with trichostatin A co-treated with dorsomorphin co-treated with 4-(5-benzo(1,3)dioxol-5-yl-4-pyridin-2-yl-1H-imidazol-2-yl)benzamide] results in increased expression of ZHX2 mRNA (PMID 27188386)
- [NOG protein co-treated with trichostatin A co-treated with dorsomorphin co-treated with 4-(5-benzo(1,3)dioxol-5-yl-4-pyridin-2-yl-1H-imidazol-2-yl)benzamide] results in increased expression of ZIC1 mRNA (PMID 27188386)
- [NOG protein co-treated with trichostatin A co-treated with dorsomorphin co-treated with 4-(5-benzo(1,3)dioxol-5-yl-4-pyridin-2-yl-1H-imidazol-2-yl)benzamide] results in increased expression of ZIC3 mRNA (PMID 27188386)
- [NOG protein co-treated with trichostatin A co-treated with dorsomorphin co-treated with 4-(5-benzo(1,3)dioxol-5-yl-4-pyridin-2-yl-1H-imidazol-2-yl)benzamide] results in increased expression of ZMAT3 mRNA (PMID 27188386)
- [NOG protein co-treated with trichostatin A co-treated with dorsomorphin co-treated with 4-(5-benzo(1,3)dioxol-5-yl-4-pyridin-2-yl-1H-imidazol-2-yl)benzamide] results in increased expression of ZNF124 mRNA (PMID 27188386)
- [NOG protein co-treated with trichostatin A co-treated with dorsomorphin co-treated with 4-(5-benzo(1,3)dioxol-5-yl-4-pyridin-2-yl-1H-imidazol-2-yl)benzamide] results in increased expression of ZNF165 mRNA (PMID 27188386)
- [NOG protein co-treated with trichostatin A co-treated with dorsomorphin co-treated with 4-(5-benzo(1,3)dioxol-5-yl-4-pyridin-2-yl-1H-imidazol-2-yl)benzamide] results in increased expression of ZNF600 mRNA (PMID 27188386)
- [NOG protein co-treated with trichostatin A co-treated with dorsomorphin co-treated with 4-(5-benzo(1,3)dioxol-5-yl-4-pyridin-2-yl-1H-imidazol-2-yl)benzamide] results in increased expression of ZNF703 mRNA (PMID 27188386)
- [NOG protein co-treated with trichostatin A co-treated with dorsomorphin co-treated with 4-(5-benzo(1,3)dioxol-5-yl-4-pyridin-2-yl-1H-imidazol-2-yl)benzamide] results in increased expression of ZNF750 mRNA (PMID 27188386)
- [NOG protein co-treated with trichostatin A co-treated with dorsomorphin co-treated with 4-(5-benzo(1,3)dioxol-5-yl-4-pyridin-2-yl-1H-imidazol-2-yl)benzamide] results in increased expression of ZNG1A mRNA (PMID 27188386)
- [NOG protein co-treated with trichostatin A co-treated with dorsomorphin co-treated with 4-(5-benzo(1,3)dioxol-5-yl-4-pyridin-2-yl-1H-imidazol-2-yl)benzamide] results in increased expression of ZYG11A mRNA (PMID 27188386)
- [NOG protein co-treated with Valproic Acid co-treated with dorsomorphin co-treated with 4-(5-benzo(1,3)dioxol-5-yl-4-pyridin-2-yl-1H-imidazol-2-yl)benzamide] affects the expression of STAU2 mRNA (PMID 27188386)
- [NOG protein co-treated with Valproic Acid co-treated with dorsomorphin co-treated with 4-(5-benzo(1,3)dioxol-5-yl-4-pyridin-2-yl-1H-imidazol-2-yl)benzamide] affects the expression of SYNCRIP mRNA (PMID 27188386)
- [NOG protein co-treated with Valproic Acid co-treated with dorsomorphin co-treated with 4-(5-benzo(1,3)dioxol-5-yl-4-pyridin-2-yl-1H-imidazol-2-yl)benzamide] affects the expression of TNPO1 mRNA (PMID 27188386)
- [NOG protein co-treated with Valproic Acid co-treated with dorsomorphin co-treated with 4-(5-benzo(1,3)dioxol-5-yl-4-pyridin-2-yl-1H-imidazol-2-yl)benzamide] affects the expression of VTI1A mRNA (PMID 27188386)
